A drug

## Properties
Formula: C24H16F3NO4
Exact mass: 439.1031
Mol weight: 439.38

## Efficacy
Antiobesity, Plasminogen activator inhibitor-1 (PAI1) inhibitor

## Targets
SERPINE1 (PAI1)

## Pathways of the targets
Cellular senescence (hsa04218)

This drug is Tiplasinin (USAN).
KEGG drug D06160

## Classification
Target-based classification of drugs > Peptidases and inhibitors > Peptidase inhibitors > Serpin family > SERPINE1 (PAI1)

## Comment
Treatment of fibrinolytic impairment diseases

## Cross-references
CAS: 393105-53-8
PubChem: 47207818
ChEBI: 177718
LigandBox: D06160
